Pathway: dTTP biosynthesis
Organism: Bacillus phage phi3T (Bacteriophage phi-3T)

Class: Pyrimidine metabolism

Member: Thymidylate synthase, gene thyP3, UniProt P07606, EC 2.1.1.45
  dUMP + (6R)-5,10-methylene-5,6,7,8-tetrahydrofolate = 7,8-dihydrofolate + dTMP [RHEA:12104]
